Possible Homo sapiens genes, matched automatically to the figure's text: PIK3R4, MTOR, PIK3R5, AKT2, RPTOR, AKT3, MYCN, PIK3R3, RPS6, AKT1, PIK3CG, MLST8, PIK3R6, MAPKAP1, EIF4EBP1, PIK3CA, PIK3CB, PIK3CD, RICTOR

Caption: A, In ALKF1174L-mutant NB cells, AKT is phosphorylated at T308 and S473 by ALK-activated PI3K and mTORC2, respectively, promoting cell survival, transcriptional activation through release of 4E-BP1 from eIF4, and ribosome biogenesis through activation of RPS6. Activation of RPS6 in turn leads to inhibition of PI3K, creating a feedback loop that permits fine-tuning of proliferative and survival signaling. In MYCN-amplified, ALKF1174L-mutated NB cells, MYCN drives cellular proliferation, leading to increased dependence on RPS6 and 4E-BP1 activity. B, Treatment of these cells with crizotinib as a single agent inadequately inhibits mutant ALK, leading to marginally reduced PI3K (pAKTT308) and mTORC2 (pAKTS473) activities and a modest reduction in cell survival. Although the reduction in pAKT levels leads to a minimal reduction of pRPS6 in MYCN-amplified cells, this response is not sustained, as deregulated MYCN maintains upregulated mTORC1 activity. C, Single-agent treatment with specific ATP-competitive mTOR inhibitors, such as Torin2, blocks both mTORC1 and mTORC2 activity, downregulating pRPS6 and pAKTS473, although amplified MYCN continues to promote persistent mTORC1 activation and some level of PI3K feedback inhibition. D, The combination of crizotinib and Torin2 in MYCN-amplified cells targets the activities of PI3K, mTORC1 and mTORC2 simultaneously; continued loss of feedback inhibition of PI3K activity via incomplete suppression of MYCN/mTORC1/RPS6 signaling synergizes with crizotinib-driven inhibition of ALK to downregulate PI3K activity and, in turn, AKTT308 phosphorylation.
Paper: Molecular rationale for the use of PI3K/AKT/mTOR pathway inhibitors in combination with crizotinib in ALK-mutated neuroblastoma. Nathan F. Moore, et al. Oncotarget. 2014 Sep;5(18):8737-8749. PMC4226718, F6
Pathway figure: Molecular rationale for the use of PI3K/AKT/mTOR pathway inhibitors in combination with crizotinib in ALK-mutated neuroblastoma
